Arabidopsis thaliana: enzymatic reactions outside pathways, EC 7.4

Source: AraCyc

Reactions:
- a protein + ATP + H2O => a protein + ADP + phosphate + H+ (EC 7.4.2.8; 3.6.3.50-RXN)
   enzyme: protein-secreting ATPase, encoded by AT4G01800, AT3G04950, AT1G21650
